6-hydroxymethyl-dihydropterin diphosphate biosynthesis I
GO-CAM causal activity model. Organism: Saccharomyces cerevisiae S288C.

Activities in causal order:
1. GTP cyclohydrolase I activity, enabled by FOL2 [GO_REF:0000123]
   water + GTP(4-) => hydron + formate + 7,8-dihydroneopterin 3'-triphosphate(4-) [GO_REF:0000123]
   occurs in: cytosol [GO_REF:0000123]
   part of: folic acid biosynthetic process [GO_REF:0000123]
   provides input for step 2 (protein dihydroneopterin triphosphate pyrophosphohydrolase activity) [GO_REF:0000123]

2. dihydroneopterin triphosphate pyrophosphohydrolase activity, enabled by protein [GO_REF:0000123]
   water + 7,8-dihydroneopterin 3'-triphosphate(4-) => hydron + diphosphoric acid + 7,8-dihydroneopterin 3'-phosphate(2-) [GO_REF:0000123]
   occurs in: cytosol [GO_REF:0000123]
   part of: folic acid biosynthetic process [GO_REF:0000123]
   provides input for step 3 (protein hydrolase activity, acting on acid anhydrides, in phosphorus-containing anhydrides) [GO_REF:0000123]

3. hydrolase activity, acting on acid anhydrides, in phosphorus-containing anhydrides, enabled by protein [GO_REF:0000123]
   water + 7,8-dihydroneopterin 3'-phosphate(2-) => 7,8-dihydroneopterin + hydrogenphosphate [GO_REF:0000123]
   occurs in: cytosol [GO_REF:0000123]
   part of: folic acid biosynthetic process [GO_REF:0000123]
   provides input for step 4 (FOL1 dihydroneopterin aldolase activity) [GO_REF:0000123]

4. dihydroneopterin aldolase activity, enabled by FOL1 [GO_REF:0000123]
   7,8-dihydroneopterin => glycolaldehyde + 2-amino-6-(hydroxymethyl)-7,8-dihydropteridin-4-one [GO_REF:0000123]
   occurs in: cytosol [GO_REF:0000123]
   part of: folic acid biosynthetic process [GO_REF:0000123]
   provides input for step 5 (FOL1 2-amino-4-hydroxy-6-hydroxymethyldihydropteridine diphosphokinase activity) [GO_REF:0000123]

5. 2-amino-4-hydroxy-6-hydroxymethyldihydropteridine diphosphokinase activity, enabled by FOL1 [GO_REF:0000123]
   ATP(4-) + 2-amino-6-(hydroxymethyl)-7,8-dihydropteridin-4-one => hydron + adenosine 5'-monophosphate(2-) + (7,8-dihydropterin-6-yl)methyl diphosphate [GO_REF:0000123]
   occurs in: cytosol [GO_REF:0000123]
   part of: folic acid biosynthetic process [GO_REF:0000123]

Gene products: FOL1, FOL2